MNXR146091: Poylamine oxidase

Reaction: N(1)-acetylspermidine (MNXM501) + H2O2 (MNXM732620) + 3 Aminopropanal (MNXM736083) = N(1)-acetylspermine (MNXM600) + O2 (MNXM735438) + H2O (WATER)
Not balanced or not checked.
EC numbers: 1.5.3.16 (spermine oxidase)

The same reaction in each source database:
- BiGG POLYAO2 (Poylamine oxidase): N1-Acetylspermidine + Hydrogen peroxide + 3 Aminopropanal C3H8NO = H2O H2O + O2 O2 + N1 Acetylspermine C12H31N4O
